ccnb1 (ZFIN:ZDB-GENE-000406-10)
GO-CAM causal activity model. Organism: Danio rerio.

Annotated activities:
- ccnb1 acts causally upstream of or within oocyte maturation [direct assay: PMID 24735541]